Relations of Homo sapiens HSF4 in Comparative Toxicogenomics Database, through Pathway Commons

HSF4 is affected by Delta(9)-tetrahydrocannabinol [PMID 29691375]; FR900359 [PMID 37730182]; acrylamide [PMID 32763439]; amosite asbestos [PMID 29626692]; benzo[a]pyrene [PMID 27901495]; bisphenol F [PMID 33476716]; cisplatin [PMID 27392435]; crocidolite asbestos [PMID 29626692]; dioxygen [PMID 26516004]; quercetin [PMID 15309432]; triclosan [PMID 30510588]; valproic acid [PMID 29154799].